SETD9: innate immunity interactions
Curated in InnateDB. Organism: Homo sapiens.

- SETD9 interacts with CREB1 (physical association; SETD9 dna). chromatin immunoprecipitation array, lymphocyte, chronic myeloid leukemia cell line, PMID 18160048